Organism: Candida albicans (strain SC5314 / ATCC MYA-2876) (Yeast)

Sub-pathway: AMP from adenine
Step 1 of 1: Adenine phosphoribosyltransferase, gene APT1 (CAALFM_C201430WA), UniProt Q5ALX8, EC 2.4.2.7
  AMP + diphosphate = 5-phospho-alpha-D-ribose 1-diphosphate + adenine [RHEA:16609]
  Cofactors: Mg(2+)
  Location: Cytoplasm. Nucleus
  Function: Catalyzes a salvage reaction resulting in the formation of AMP, that is energically less costly than de novo synthesis.

Pathway: AMP biosynthesis via salvage pathway (purine metabolism) in Candida albicans (strain SC5314 / ATCC MYA-2876) (Yeast).
